A compound

Properties:
* Formula: C23H38N7O17P3S
* Exact mass: 809.1258
* Mol weight: 809.57

Reactions:
* Pyruvate + CoA + NAD+ <=> this compound + CO2 + NADH + H+ (R00209, EC 1.2.1.104)
* Pyruvate + CoA + NADP+ <=> this compound + CO2 + NADPH + H+ (R00210, EC 1.2.1.51)
* Pyruvate + CoA + Oxygen <=> Hydrogen peroxide + this compound + CO2 (R00211, EC 1.2.3.6)
* this compound + Formate <=> CoA + Pyruvate (R00212, EC 2.3.1.54)
* this compound + H2O <=> CoA + Acetate (R00227, EC 3.1.2.1)
* Acetaldehyde + CoA + NAD+ <=> this compound + NADH + H+ (R00228, EC 1.2.1.10)
* ATP + Acetate + CoA <=> ADP + this compound + Orthophosphate (R00229, EC 6.2.1.13)
* this compound + Orthophosphate <=> CoA + Acetyl phosphate (R00230, EC 2.3.1.8)
* Malonyl-CoA <=> this compound + CO2 (R00233, EC 4.1.1.9)
* ATP + Acetate + CoA <=> AMP + Diphosphate + this compound (R00235, EC 6.2.1.1)
* Acetyl adenylate + CoA <=> AMP + this compound (R00236, EC 6.2.1.1)
* (3S)-Citramalyl-CoA <=> this compound + Pyruvate (R00237, EC 4.1.3.25)
* 2 this compound <=> CoA + Acetoacetyl-CoA (R00238, EC 2.3.1.16, 2.3.1.9)
* this compound + L-Glutamate <=> CoA + N-Acetyl-L-glutamate (R00259, EC 2.3.1.1)
* this compound + H2O + 2-Oxoglutarate <=> (R)-2-Hydroxybutane-1,2,4-tricarboxylate + CoA (R00271, EC 2.3.3.14)
* Citrate + CoA <=> this compound + H2O + Oxaloacetate (R00351, EC 2.3.3.1, 2.3.3.16)
* ATP + Citrate + CoA <=> ADP + Orthophosphate + this compound + Oxaloacetate (R00352, EC 2.3.3.8)
* Malonyl-CoA + Pyruvate <=> this compound + Oxaloacetate (R00353, EC 2.1.3.1)
* (3S)-Citryl-CoA <=> this compound + Oxaloacetate (R00354, EC 4.1.3.34)
* this compound + Glycine <=> CoA + L-2-Amino-3-oxobutanoic acid (R00371, EC 2.3.1.29)
* Acyl-CoA + this compound <=> CoA + 3-Oxoacyl-CoA (R00391, EC 2.3.1.16)
* Acyl-CoA + Acetate <=> Fatty acid anion + this compound (R00393, EC 2.8.3.8)
* D-Alanine + this compound <=> 2-Amino-4-oxopentanoic acid + CoA (R00399, EC 2.3.1.263)
* L-Lysine + this compound <=> N6-Acetyl-L-lysine + CoA (R00454, EC 2.3.1.306)
* (S)-Malate + CoA <=> this compound + H2O + Glyoxylate (R00472, EC 2.3.3.9)
* L-Malyl-CoA <=> this compound + Glyoxylate (R00473, EC 4.1.3.24)
* this compound + L-Aspartate <=> CoA + N-Acetyl-L-aspartate (R00487, EC 2.3.1.17)
* L-Serine + this compound <=> O-Acetyl-L-serine + CoA (R00586, EC 2.3.1.30)
* this compound + Alcohol <=> CoA + Acetic ester (R00627, EC 2.3.1.84)
* this compound + L-Phenylalanine <=> CoA + N-Acetyl-L-phenylalanine (R00693, EC 2.3.1.53)
* 3-Oxopropanoate + CoA + NAD+ <=> this compound + CO2 + NADH + H+ (R00705, EC 1.2.1.18, 1.2.1.27)
* 3-Oxopropanoate + CoA + NADP+ <=> this compound + CO2 + NADPH + H+ (R00706, EC 1.2.1.18)
* ATP + this compound + HCO3- <=> ADP + Orthophosphate + Malonyl-CoA (R00742, EC 6.4.1.2)
* this compound + Malonate <=> Acetate + Malonyl-CoA (R00743, EC 2.8.3.3)
* Succinyl-CoA + this compound <=> CoA + 3-Oxoadipyl-CoA (R00829, EC 2.3.1.16, 2.3.1.174)
* Propanoyl-CoA + this compound <=> CoA + 2-Methylacetoacetyl-CoA (R00927, EC 2.3.1.16, 2.3.1.9)
* this compound + Propanoate <=> Acetate + Propanoyl-CoA (R00928, EC 2.8.3.1)
* (R)-2-Ethylmalate + CoA <=> this compound + H2O + 2-Oxobutanoate (R00998, EC 2.3.3.6)
* this compound + Choline <=> CoA + Acetylcholine (R01023, EC 2.3.1.6)
* this compound + L-Leucine <=> CoA + N-Acetyl-L-leucine (R01089, EC 2.3.1.66)
* this compound + Putrescine <=> CoA + N-Acetylputrescine (R01154, EC 2.3.1.57)
* this compound + L-Histidine <=> CoA + N-Acetyl-L-histidine (R01160, EC 2.3.1.33)
* this compound + Butanoyl-CoA <=> CoA + 3-Oxohexanoyl-CoA (R01177, EC 2.3.1.16, 2.3.1.9)
* Butanoyl-CoA + Acetate <=> Butanoic acid + this compound (R01179, EC 2.8.3.8)
* 2 Reduced ferredoxin + this compound + CO2 + 2 H+ <=> 2 Oxidized ferredoxin + Pyruvate + CoA (R01196, EC 1.2.7.1, 1.2.7.11)
* this compound + D-Glucosamine <=> CoA + N-Acetyl-D-glucosamine (R01204, EC 2.3.1.3)
* alpha-Isopropylmalate + CoA <=> this compound + 3-Methyl-2-oxobutanoic acid + H2O (R01213, EC 2.3.3.13)
* this compound + Citrate <=> Acetate + (3S)-Citryl-CoA (R01323, EC 2.8.3.10)
* Acetoacetyl-CoA + Acetate <=> Acetoacetate + this compound (R01359, EC 2.8.3.8)
* (S)-3-Hydroxy-3-methylglutaryl-CoA <=> this compound + Acetoacetate (R01360, EC 4.1.3.4)
* this compound + Maltose <=> CoA + Acetyl-maltose (R01556, EC 2.3.1.79)
* this compound + Acyl-carrier protein <=> CoA + Acetyl-[acyl-carrier protein] (R01624, EC 2.3.1.38, 2.3.1.85)
* this compound + L-Homoserine <=> CoA + O-Acetyl-L-homoserine (R01776, EC 2.3.1.31)
* this compound + N-Acetylneuraminate <=> CoA + N-Acetyl-4-O-acetylneuraminate (R01806, EC 2.3.1.44)
* this compound + Hydrogen sulfide <=> CoA + Thioacetate (R01850, EC 2.3.1.10)
* this compound + Kanamycin B <=> CoA + N6'-Acetylkanamycin-B (R01889, EC 2.3.1.82)
* (S)-3-Hydroxy-3-methylglutaryl-CoA + CoA <=> this compound + H2O + Acetoacetyl-CoA (R01978, EC 2.3.3.10)
* this compound + D-Glucosamine 6-phosphate <=> CoA + N-Acetyl-D-glucosamine 6-phosphate (R02058, EC 2.3.1.4)
* Histamine + this compound <=> 4-(beta-Acetylaminoethyl)imidazole + CoA (R02152, EC 2.3.1.-)
* this compound + D-Amino acid <=> CoA + N-Acetyl-D-amino acid (R02191, EC 2.3.1.36)
* (1-Hydroxycyclohexan-1-yl)acetyl-CoA <=> this compound + Cyclohexanone (R02232, EC 4.1.3.35)
* this compound + Aniline <=> CoA + Acetanilide (R02387, EC 2.3.1.5)
* this compound + Carnitine <=> CoA + O-Acetylcarnitine (R02396, EC 2.3.1.7)
* this compound + D-Tryptophan <=> CoA + N-Acetyl-D-tryptophan (R02481, EC 2.3.1.34)
* this compound + Enzyme N6-(dihydrolipoyl)lysine <=> CoA + [Dihydrolipoyllysine-residue acetyltransferase] S-acetyldihydrolipoyllysine (R02569, EC 2.3.1.12)
* this compound + beta-D-Galactoside <=> CoA + 6-Acetyl-beta-D-galactoside (R02616, EC 2.3.1.18)
* dTDP-4-acetamido-4,6-dideoxy-D-glucose + 2-Oxoglutarate + CoA <=> dTDP-4-oxo-6-deoxy-D-glucose + L-Glutamate + this compound (R02772, EC 2.6.1.33)
* this compound + Cortisol <=> CoA + Cortisol 21-acetate (R02837, EC 2.3.1.27)
* this compound + Serotonin <=> CoA + N-Acetylserotonin (R02911, EC 2.3.1.87)
* this compound + Citramalate <=> Acetate + (3S)-Citramalyl-CoA (R02955, EC 2.8.3.11)
* this compound + Monoterpenol <=> CoA + Monoterpenol acetate ester (R03017, EC 2.3.1.69)
* this compound + Gentamicin C1a <=> CoA + N2'-Acetylgentamicin C1a (R03056, EC 2.3.1.59)
* Cephalosporin C + CoA <=> Deacetylcephalosporin C + this compound (R03064, EC 2.3.1.175)
* this compound + Chloramphenicol <=> CoA + Chloramphenicol 3-acetate (R03065, EC 2.3.1.28)
* this compound + (S)-2-Methylmalate <=> Acetate + (3S)-Citramalyl-CoA (R03153, EC 2.8.3.11)
* this compound + N6-Hydroxy-L-lysine <=> CoA + N6-Acetyl-N6-hydroxy-L-lysine (R03168, EC 2.3.1.102)
* this compound + Deacetylvindoline <=> CoA + Vindoline (R03230, EC 2.3.1.107)
* this compound + 1-Organyl-2-lyso-sn-glycero-3-phosphocholine <=> CoA + 2-Acetyl-1-alkyl-sn-glycero-3-phosphocholine (R03437, EC 2.3.1.67)
* this compound + 1-Alkyl-sn-glycero-3-phosphate <=> CoA + 2-Acetyl-1-alkyl-sn-glycero-3-phosphate (R03455, EC 2.3.1.105)
* this compound + Histone-L-lysine <=> CoA + Histone N6-acetyl-L-lysine (R03552, EC 2.3.1.48)
* this compound + Imidazole <=> CoA + N-Acetylimidazole (R03621, EC 2.3.1.2)
* this compound + Cysteamine <=> CoA + S-Acetylthioethanolamine (R03668, EC 2.3.1.11)
* this compound + 2-Arylethylamine <=> CoA + N-Acetyl-2-arylethylamine (R03760, EC 2.3.1.87)
* this compound + Gentamicin C <=> CoA + N3-Acetylgentamicin C (R03767, EC 2.3.1.60, 2.3.1.81)
* Octanoyl-CoA + this compound <=> CoA + 3-Oxodecanoyl-CoA (R03778, EC 2.3.1.16)
* Lauroyl-CoA + this compound <=> CoA + 3-Oxotetradecanoyl-CoA (R03858, EC 2.3.1.16)
* this compound + (E)-Glutaconate <=> Acetate + Glutaconyl-1-CoA (R03884, EC 2.8.3.12)
* this compound + D-Phenylalanine <=> CoA + N-Acetyl-D-phenylalanine (R03903, EC 2.3.1.36)
* this compound + Alkane-alpha,omega-diamine <=> CoA + N-Acetyldiamine (R03910, EC 2.3.1.57)
* Tetradecanoyl-CoA + this compound <=> CoA + 3-Oxopalmitoyl-CoA (R03991, EC 2.3.1.155, 2.3.1.16)
* this compound + 2-Hydroxyglutarate <=> Acetate + 2-Hydroxyglutaryl-CoA (R04000, EC 2.8.3.12)
* this compound + Hydroxylaminobenzene <=> CoA + N-(Acetyloxy)benzenamine (R04024, EC 2.3.1.118)
* this compound + 5-Hydroxypentanoate <=> Acetate + 5-Hydroxypentanoyl-CoA (R04057, EC 2.8.3.14)
* this compound + [alpha-Tubulin]-L-lysine <=> CoA + [alpha-Tubulin]-N6-acetyl-L-lysine (R04192, EC 2.3.1.108)
* this compound + Ribosomal-protein L-alanine <=> CoA + Ribosomal-protein N-acetyl-L-alanine (R04316, EC 2.3.1.266, 2.3.1.267)
* this compound + 2-Deoxystreptamine antibiotic <=> CoA + N3-Acetyl-2-deoxystreptamine antibiotic (R04348, EC 2.3.1.81)
* 2,3,4,5-Tetrahydrodipicolinate + this compound + H2O <=> N-Acetyl-L-2-amino-6-oxopimelate + CoA (R04364, EC 2.3.1.89, 2.3.1.-)
* this compound + Carboxybiotin-carboxyl-carrier protein <=> Malonyl-CoA + Holo-[carboxylase] (R04386, EC 2.1.3.15)
* this compound + Heparan sulfate alpha-D-glucosaminide <=> CoA + Heparan sulfate N-acetyl-alpha-D-glucosaminide (R04466, EC 2.3.1.78)
* this compound + alpha-2,8-Linked polymer of sialic acid <=> CoA + Polysialic acid acetylated at O-7 (R04484, EC 2.3.1.136)
* this compound + Salutaridinol <=> CoA + 7-O-Acetylsalutaridinol (R04723, EC 2.3.1.150)
* Decanoyl-CoA + this compound <=> CoA + 3-Oxododecanoyl-CoA (R04742, EC 2.3.1.16)
* Hexanoyl-CoA + this compound <=> CoA + 3-Oxooctanoyl-CoA (R04747, EC 2.3.1.16)
* this compound + S-Substituted L-cysteine <=> CoA + S-Substituted N-acetyl-L-cysteine (R04950, EC 2.3.1.80)
* 2-Propylmalate + CoA <=> 2-Oxopentanoic acid + this compound + H2O (R05063, EC 4.1.3.-)
* this compound + n Malonyl-CoA + 2n NADPH + 2n H+ <=> Long-chain fatty acid + n CO2 + 2n NADP+ + (n+1) CoA + n H2O (R05188, EC 2.3.1.85)
* this compound + n Malonyl-CoA + 2n NADPH + 4n H+ <=> Long-chain acyl-CoA + n CoA + n CO2 + 2n NADP+ + n H2O (R05190, EC 2.3.1.86)
* this compound + alpha-D-Glucosamine 1-phosphate <=> CoA + N-Acetyl-alpha-D-glucosamine 1-phosphate (R05332, EC 2.3.1.157)
* 4-Hydroxybutanoic acid + this compound <=> 4-Hydroxybutyryl-CoA + Acetate (R05336, EC 2.8.3.-)
* Ethylene oxide + CoA + NAD+ <=> this compound + NADH + H+ (R05351, EC 1.1.1.-)
* Benzoylacetyl-CoA + CoA <=> Benzoyl-CoA + this compound (R05506, EC 2.3.1.16, 2.3.1.-)
* Lactoyl-CoA + Acetate <=> (S)-Lactate + this compound (R05508, EC 2.8.3.1)
* this compound + Acrylic acid <=> Acetate + Propenoyl-CoA (R05509, EC 2.8.3.12)
* 3-(2-Hydroxyphenyl)propanoate + ATP + CoA + FAD + NAD+ <=> Salicylate + AMP + Diphosphate + FADH2 + this compound + NADH + H+ (R05537)
* 3-Oxopimeloyl-CoA + CoA <=> Glutaryl-CoA + this compound (R05586, EC 2.3.1.16)
* N6,N6,O-Tridemethylpuromycin-5'-phosphate + this compound <=> N-Acetyl-N6,N6,O-tridemethylpuromycin-5'-phosphate + CoA (R05672, EC 2.3.-.-)
* 4-Hydroxy-3-methoxyphenyl-beta-hydroxypropanoyl-CoA <=> 4-Hydroxy-3-methoxy-benzaldehyde + this compound (R05773, EC 4.1.2.61)
* Minovincinine + this compound <=> Echitovenine + CoA (R05870)
* this compound + 16-Epivellosimine <=> CoA + Vinorine (R05876, EC 2.3.1.160)
* this compound + Maltose <=> CoA + Acetyl-maltose (R06251, EC 2.3.1.79)
* Taxa-4(20),11(12)-dien-5alpha-ol + this compound <=> Taxa-4(20),11(12)-dien-5alpha-yl acetate + CoA (R06307, EC 2.3.1.162)
* 10-Deacetylbaccatin III + this compound <=> Baccatin III + CoA (R06311, EC 2.3.1.167)
* this compound + 2 Malonyl-CoA <=> Triacetate lactone + 3 CoA + 2 CO2 (R06510)
* this compound + 7 Malonyl-CoA + Acyl-carrier protein <=> 3,5,7,9,11,13,15-Heptaoxo-hexadecanoyl-[acp] + 7 CO2 + 7 CoA (R06635, EC 2.3.1.-)
* this compound + Tropine <=> CoA + Acetyltropine (R06735, EC 2.3.1.185)
* this compound + Pseudotropine <=> CoA + Acetylpseudotropine (R06736, EC 2.3.1.186)
* L-2,4-Diaminobutanoate + this compound <=> N(gamma)-Acetyldiaminobutyrate + CoA (R06978, EC 2.3.1.178)
* this compound + 27-O-Demethyl-25-O-desacetylrifamycin SV <=> CoA + 27-O-Demethylrifamycin SV (R06997)
* this compound + alpha-2,8-Linked polymer of sialic acid <=> CoA + Polysialic acid acetylated at O-9 (R07249, EC 2.3.1.136)
* this compound + 10-Desacetyltaxuyunnanin C <=> CoA + Taxuyunnanin C (R07252, EC 2.3.1.163)
* this compound + 3 Malonyl-CoA + NADPH + H+ <=> 6-Methylsalicylate + 4 CoA + 3 CO2 + NADP+ + H2O (R07253, EC 2.3.1.165)
* this compound + Pyruvate + H2O <=> (R)-2-Methylmalate + CoA (R07399, EC 2.3.3.21)
* this compound + G13037 <=> CoA + G13038 (R07815, EC 2.3.1.78)
* 3-Hydroxy-5-oxohexanoate + this compound <=> 3-Hydroxy-5-oxohexanoyl-CoA + Acetate (R07832, EC 2.8.3.8)
* 3-Hydroxy-5-oxohexanoyl-CoA + CoA <=> (S)-3-Hydroxybutanoyl-CoA + this compound (R07833, EC 2.3.1.-)
* OPC6-CoA + this compound <=> CoA + 3-Oxo-OPC8-CoA (R07891, EC 2.3.1.16)
* OPC4-CoA + this compound <=> CoA + 3-Oxo-OPC6-CoA (R07895, EC 2.3.1.16)
* (+)-7-Isojasmonic acid CoA + this compound <=> CoA + 3-Oxo-OPC4-CoA (R07899, EC 2.3.1.16)
* (4Z,7Z,10Z,13Z,16Z,19Z)-Docosahexaenoyl-CoA + this compound <=> CoA + (6Z,9Z,12Z,15Z,18Z,21Z)-3-Oxotetracosahexaenoyl-CoA (R07937, EC 2.3.1.16, 2.3.1.176)
* (4Z,7Z,10Z,13Z,16Z)-Docosapentaenoyl-CoA + this compound <=> CoA + (6Z,9Z,12Z,15Z,18Z)-3-Oxotetracosapentaenoyl-CoA (R07953, EC 2.3.1.16, 2.3.1.176)
* 2,4-Diamino-6-nitrotoluene + this compound <=> 4-Acetamido-2-amino-6-nitrotoluene + CoA (R08036, EC 2.3.1.5)
* 7-Methyl-3-oxo-6-octenoyl-CoA + CoA <=> 5-Methylhex-4-enoyl-CoA + this compound (R08091, EC 2.3.1.16)
* 5-Methyl-3-oxo-4-hexenoyl-CoA + CoA <=> 3-Methylcrotonyl-CoA + this compound (R08095, EC 2.3.1.16)
* 2-Oxoglutarate + this compound <=> trans-Homoaconitate + CoA (R08213)
* this compound + Isoniazid <=> CoA + N-Acetylisoniazid (R08248, EC 2.3.1.5)
* this compound + Acetylhydrazine <=> CoA + N,N'-Diacetylhydrazine (R08250, EC 2.3.1.5)
* 2-Oxoadipate + this compound + H2O <=> (R)-(Homo)2-citrate + CoA (R08331, EC 2.3.3.-)
* 2-Oxopimelate + this compound + H2O <=> (R)-(Homo)3-citrate + CoA (R08332, EC 2.3.3.-)
* this compound + N-Hydroxyarylamine <=> CoA + N-Acetoxyarylamine (R08386, EC 2.3.1.118)
* this compound + Co(I) corrinoid protein + H+ <=> CO + Methyl-Co(III) corrinoid protein + CoA (R08433, EC 2.3.1.169)
* Deacetylcolchicine + this compound <=> Colchicine + CoA (R08453, EC 2.3.1.-)
* this compound + (-)-Menthol <=> CoA + (-)-Menthyl acetate (R08530, EC 2.3.1.69)
* this compound + (+)-Neomenthol <=> CoA + Neomenthyl acetate (R08531, EC 2.3.1.69)
* this compound + (+)-Borneol <=> CoA + Bornyl acetate (R08532, EC 2.3.1.69)
* 4-Methylthio-2-oxobutanoic acid + this compound + H2O <=> 2-(2'-Methylthio)ethylmalic acid + CoA (R08619, EC 2.3.3.17)
* 2-Oxo-5-methylthiopentanoic acid + this compound + H2O <=> 2-(3'-Methylthio)propylmalic acid + CoA (R08623, EC 2.3.3.17)
* 2-Oxo-6-methylthiohexanoic acid + this compound + H2O <=> 2-(4'-Methylthio)butylmalic acid + CoA (R08627, EC 2.3.3.17)
* 2-Oxo-7-methylthioheptanoic acid + this compound + H2O <=> 2-(5'-Methylthio)pentylmalic acid + CoA (R08631, EC 2.3.3.17)
* 2-Oxo-8-methylthiooctanoic acid + this compound + H2O <=> 2-(6'-Methylthio)hexylmalic acid + CoA (R08640, EC 2.3.3.17)
* 2-Oxo-9-methylthiononanoic acid + this compound + H2O <=> 2-(7'-Methylthio)heptylmalic acid + CoA (R08644, EC 2.3.3.17)
* 2-Oxo acid + this compound + H2O <=> 2-Alkylmalic acid + CoA (R08680, EC 2.3.3.-)
* p-Coumaroyl-CoA + CoA + NAD+ + H2O <=> 4-Hydroxybenzoyl-CoA + this compound + NADH + H+ (R08767)
* 3-(Hydrohydroxyphosphoryl)pyruvate + this compound + H2O <=> 2-Phosphinomethylmalate + CoA (R08870, EC 2.3.3.18)
* Demethylphosphinothricin + this compound <=> N-Acetyldemethylphosphinothricin + CoA (R08871, EC 2.3.1.183)
* this compound + L-Phosphinothricin <=> CoA + N-Acetylphosphinothricin (R08938, EC 2.3.1.183)
* this compound + 5,6,7,8-Tetrahydromethanopterin <=> CoA + 5-Methyl-5,6,7,8-tetrahydromethanopterin + CO (R09096)
* Methyl-Co(III) corrinoid protein + CoA + CO2 + Reduced ferredoxin <=> this compound + Co(I) corrinoid protein + H2O + Oxidized ferredoxin (R09317, EC 1.2.7.4, 2.3.1.169)
* Acetoin + CoA + NAD+ <=> Acetaldehyde + this compound + NADH + H+ (R09524, EC 2.3.1.190)
* this compound + Malonyl-CoA <=> Acetoacetyl-CoA + CoA + CO2 (R09527, EC 2.3.1.194)
* 1-O-[2-(L-Cysteinamido)-2-deoxy-alpha-D-glucopyranosyl]-1D-myo-inositol + this compound <=> Mycothiol + CoA (R09622, EC 2.3.1.189)
* this compound + 3-Hexenol <=> (3Z)-Hex-3-en-1-yl acetate + CoA (R09631, EC 2.3.1.195)
* 3-Oxo-5,6-dehydrosuberyl-CoA + CoA <=> 5-Carboxy-2-pentenoyl-CoA + this compound (R09839, EC 2.3.1.223)
* UDP-4-amino-4,6-dideoxy-N-acetyl-beta-L-altrosamine + this compound <=> UDP-2,4-bis(acetamido)-2,4,6-trideoxy-beta-L-altropyranose + CoA (R09842, EC 2.3.1.202)
* this compound + dTDP-3-amino-3,6-dideoxy-alpha-D-galactopyranose <=> CoA + dTDP-3-acetamido-3,6-dideoxy-alpha-D-galactopyranose (R09873, EC 2.3.1.197)
* UDP-2-acetamido-4-amino-2,4,6-trideoxy-alpha-D-glucose + this compound <=> UDP-N,N'-diacetylbacillosamine + CoA (R10099, EC 2.3.1.203)
* this compound + UDP-2-acetamido-3-amino-2,3-dideoxy-alpha-D-glucuronate <=> CoA + UDP-2,3-diacetamido-2,3-dideoxy-alpha-D-glucuronate (R10100, EC 2.3.1.201)
* this compound + dTDP-4-amino-4,6-dideoxy-D-galactose <=> CoA + dTDP-4-acetamido-4,6-dideoxy-alpha-D-galactose (R10142, EC 2.3.1.210)
* this compound + dTDP-4-amino-4,6-dideoxy-D-glucose <=> CoA + dTDP-4-acetamido-4,6-dideoxy-D-glucose (R10174, EC 2.3.1.209)
* this compound + Fumigaclavine B <=> CoA + Fumigaclavine A (R10200, EC 2.3.1.205)
* this compound + Tetrahydrosarcinapterin <=> CoA + 5-Methyl-H4SPT + CO (R10219)
* Tetrahydrofolate + this compound <=> 5-Methyltetrahydrofolate + CoA + CO (R10243, EC 2.1.1.258, 2.3.1.169)
* Coniferyl alcohol + this compound <=> Coniferyl acetate + CoA (R10253, EC 2.3.1.-)
* 4-Coumaryl alcohol + this compound <=> Coumaryl acetate + CoA (R10254, EC 2.3.1.-)
* Succinyl-CoA + Acetate <=> this compound + Succinate (R10343, EC 2.8.3.18)
* this compound + Benzyl alcohol <=> CoA + Benzyl acetate (R10473, EC 2.3.1.224)
* this compound + Cinnamyl alcohol <=> CoA + Cinnamyl acetate (R10474, EC 2.3.1.224)
* Phenylpyruvate + this compound + H2O <=> 2-Benzylmalic acid + CoA (R10500, EC 2.3.3.-)
* this compound + GDP-4-amino-4,6-dideoxy-alpha-D-mannose <=> CoA + GDP-4-acetamido-4,6-dideoxy-alpha-D-mannose (R10514, EC 2.3.1.227)
* (S)-5-Amino-3-oxohexanoic acid + this compound <=> L-3-Aminobutyryl-CoA + Acetoacetate (R10564, EC 2.3.1.247)
* this compound + Itaconate <=> Acetate + Itaconyl-CoA (R10600, EC 2.8.3.-)
* this compound + Oxalate <=> Acetate + Oxalyl-CoA (R10614, EC 2.8.3.19)
* (3R)-Citramalyl-CoA <=> this compound + Pyruvate (R10674, EC 4.1.3.46)
* this compound + Malonyl-[acyl-carrier protein] <=> Acetoacetyl-[acp] + CoA + CO2 (R10707, EC 2.3.1.180)
* this compound + Thienamycin <=> CoA + N-Acetylthienamycin (R10745, EC 2.3.1.-)
* this compound + Deacetylepithienamycin F <=> CoA + Epithienamycin F (R10746, EC 2.3.1.-)
* Pyruvate + CoA + Oxidized flavodoxin <=> this compound + CO2 + Reduced flavodoxin (R10866, EC 1.2.8.1, 1.2.7.-)
* this compound + Tabtoxinine-beta-lactam <=> CoA + N1-Acetyl-tabtoxinine-beta-lactam (R10893, EC 2.3.1.-)
* this compound + 5 Malonyl-CoA + 3 NADPH + 3 H+ <=> 5-Methyl-1-naphthoate + 6 CoA + 5 CO2 + 4 H2O + 3 NADP+ (R11124, EC 2.3.1.236)
* this compound + 5 Malonyl-CoA + 2 NADPH + 2 H+ <=> 2-Hydroxy-5-methyl-1-naphthoate + 6 CoA + 5 CO2 + 3 H2O + 2 NADP+ (R11125, EC 2.3.1.237)
* Glycerone phosphate + this compound <=> 3-Hydroxy-5-phosphooxypentane-2,4-dione + CoA (R11182, EC 2.3.1.245)
* this compound + 3 Malonyl-CoA + Acyl-carrier protein <=> Orsellinate-[acp] + 4 CoA + 3 CO2 + H2O (R11412, EC 2.3.1.-)
* this compound + 2-Aminoethylphosphonate <=> 2-Acetamidoethylphosphonate + CoA (R11479, EC 2.3.1.280)
* Malonyl-CoA + this compound <=> Dodecanoyl-[acyl-carrier protein] (R11671)
* (13S,14R)-1,13-Dihydroxy-cis-N-methylcanadine + this compound <=> (13S,14R)-13-O-Acetyl-1-hydroxy-cis-N-methylcanadine + CoA (R11689, EC 2.3.1.285)
* this compound + (3S)-3,6-Diaminohexanoate <=> CoA + (3S)-6-Acetamido-3-aminohexanoate (R11701, EC 2.3.1.264)
* this compound + H2O + 3-Phosphonopyruvate <=> (R)-2-(Phosphonomethyl)malate + CoA (R11708, EC 2.3.3.19)
* 2-Hydroxyethyl-CoM <=> this compound (R11898)
* 2-Chloro-2-hydroxyethyl-CoM <=> this compound (R11900)
* this compound + Hydrazine <=> CoA + Acetylhydrazine (R11902, EC 2.3.1.5)
* this compound + Ethanol <=> CoA + Ethyl acetate (R11957, EC 2.3.1.268)
* this compound + L-Glutamate 5-semialdehyde <=> CoA + N-Acetyl-L-glutamate 5-semialdehyde (R12085, EC 2.3.1.271)
* this compound + alpha-D-Galactosamine 1-phosphate <=> CoA + N-Acetyl-alpha-D-galactosamine 1-phosphate (R12242, EC 2.3.1.276)
* this compound + n Malonyl-CoA + n NADPH + n NADH + 2n H+ <=> Long-chain acyl-CoA + n CoA + n CO2 + n NADP+ + n NAD+ + n H2O (R12328, EC 2.3.1.-)
* this compound + dTDP-3-amino-3,6-dideoxy-D-glucose <=> CoA + dTDP-3-acetamido-3,6-dideoxy-alpha-D-glucose (R12549, EC 2.3.1.-)
* UDP-4-amino-4,6-dideoxy-N-acetyl-beta-L-idosamine + this compound <=> UDP-2,4-diacetamido-2,4,6-trideoxy-beta-L-idose + CoA (R12561, EC 2.3.1.-)
* Feruloyl-CoA + H2O <=> 4-Hydroxy-3-methoxy-benzaldehyde + this compound (R12566, EC 4.1.2.61)
* Heptaprenylglycerol + 2 this compound <=> Diacetylheptaprenylglycerol + 2 CoA (R12701, EC 2.3.1.-)
* this compound + G13154 <=> CoA + G13155 (R12738, EC 2.3.1.303)
* Cucurbitacin D + this compound <=> Cucurbitacin B + CoA (R12840, EC 2.3.1.-)
* Cucurbitacin I + this compound <=> Cucurbitacin E + CoA (R12841, EC 2.3.1.-)
* Deacetylcucurbitacin C + this compound <=> Cucurbitacin C + CoA (R12845, EC 2.3.1.-)
* this compound + 6-Diazo-5-oxo-L-norleucine <=> CoA + N-Acetyl-6-diazo-5-oxo-L-norleucine (R12932, EC 2.3.1.307)
* this compound + N-Terminal-L-methionyl-[tubulin] <=> N-Terminal-Nalpha-acetyl-L-methionyl-[tubulin] + CoA (R12978, EC 2.3.1.308)
* D-Glutamate + this compound <=> N-Acetyl-D-glutamate + CoA (R13096, EC 2.3.1.-)
* this compound + 5 Malonyl-CoA + Acyl-carrier protein <=> Dodecapentaenoyl-[acyl-carrier protein] (R13145, EC 2.3.1.-)
* (R)-Acetoin + CoA + NAD+ <=> Acetaldehyde + this compound + NADH + H+ (R13177, EC 2.3.1.190)
* ATP + 2 NADPH + 2 CO2 + CoA + NADH + 2 Reduced ferredoxin + 5 H+ <=> ADP + 2 NADP+ + this compound + Orthophosphate + NAD+ + 2 Oxidized ferredoxin + 2 H2O (R13208)
* 3 ATP + 2 NADPH + 2 CO2 + CoA + 2 Reduced ferredoxin + Hydroquinone + H2O + 4 H+ <=> ADP + 2 AMP + 2 NADP+ + this compound + 3 Orthophosphate + Diphosphate + 2 Oxidized ferredoxin + Quinone (R13210)
* 4 ATP + 5 NADPH + 2 HCO3- + CoA + NAD+ + 4 H+ <=> 2 ADP + 2 AMP + 5 NADP+ + this compound + 2 Orthophosphate + 2 Diphosphate + NADH + H2O (R13211)
* this compound + n Malonyl-CoA + n NADPH + n NADH + 2n H+ <=> Very-long-chain acyl-CoA + n CoA + n CO2 + n NADP+ + n NAD+ + n H2O (R13255, EC 2.3.1.-)
* this compound + N-Hydroxyputrescine <=> N1-Acetyl-N1-hydroxyputrescine + CoA (R13301, EC 2.3.1.316)
* Wieland-Gumlich aldehyde + this compound <=> Diaboline + CoA (R13335, EC 2.3.1.326)
* Stemmadenine + this compound <=> Stemmadenine acetate + CoA (R13343, EC 2.3.1.323)
* 3-Dehydrocarnitine + this compound <=> Acetoacetate + Betaine-CoA (R13359, EC 2.3.1.317)
* 3-Oxoadipate + this compound <=> Acetoacetate + Succinyl-CoA (R13360, EC 2.3.1.318)
* Triacetate + this compound <=> Acetoacetate + Acetoacetyl-CoA (R13361, EC 2.3.1.319)
* this compound + Rhazimol <=> CoA + Akuammiline (R13362, EC 2.3.1.322)
* this compound + CMP-N-acetylneuraminate <=> CoA + CMP-N-acetyl-9-O-acetyl-beta-neuraminate (R13416, EC 2.3.1.45)
* 3,22-Dioxochol-4-en-24-oyl-CoA + CoA <=> 3-Oxopregnene-20-carboxyl-CoA + this compound (R13471, EC 2.3.1.16)
* 3-[(3aS,4S,5R,7aS)-5-Hydroxy-7a-methyl-1-oxooctahydro-1H-inden-4-yl]-3-oxopropanoyl-CoA + CoA <=> (3aS,4S,5R,7aS)-5-Hydroxy-7a-methyl-1-oxooctahydro-1H-indene-4-carboxyl-CoA + this compound (R13479, EC 2.3.1.16)
* 9-Carboxy-6-methyl-3,7-dioxononanoyl-CoA + CoA <=> 7-Carboxy-4-methyl-5-oxoheptanoyl-CoA + this compound (R13483, EC 2.3.1.16)
* 7-Carboxy-4-methyl-3,5-dioxoheptanoyl-CoA + CoA <=> 5-Carboxy-2-methyl-3-oxopentanoyl-CoA + this compound (R13487)
* this compound + L-Phenylglycine <=> (2S)-2-Acetylamino-2-phenylacetic acid + CoA (R13515, EC 2.3.1.331)
* 8-Dehydroxythienamycin + this compound <=> PS-5 + CoA (R13548, EC 2.3.1.-)

Pathways:
* Glycolysis / Gluconeogenesis (map00010)
* Citrate cycle (TCA cycle) (map00020)
* Fatty acid biosynthesis (map00061)
* Fatty acid elongation (map00062)
* Fatty acid degradation (map00071)
* Mycolic acid biosynthesis (map00074)
* Aflatoxin biosynthesis (map00254)
* Valine, leucine and isoleucine degradation (map00280)
* Valine, leucine and isoleucine biosynthesis (map00290)
* Lysine biosynthesis (map00300)
* Lysine degradation (map00310)
* Phenylalanine metabolism (map00360)
* Benzoate degradation (map00362)
* Tryptophan metabolism (map00380)
* beta-Alanine metabolism (map00410)
* Taurine and hypotaurine metabolism (map00430)
* Glutathione metabolism (map00480)
* Inositol phosphate metabolism (map00562)
* Pyruvate metabolism (map00620)
* Dioxin degradation (map00621)
* Xylene degradation (map00622)
* Chloroalkane and chloroalkene degradation (map00625)
* Glyoxylate and dicarboxylate metabolism (map00630)
* Propanoate metabolism (map00640)
* Ethylbenzene degradation (map00642)
* Butanoate metabolism (map00650)
* C5-Branched dibasic acid metabolism (map00660)
* Methane metabolism (map00680)
* Carbon fixation pathways in prokaryotes (map00720)
* Lipoic acid metabolism (map00785)
* Terpenoid backbone biosynthesis (map00900)
* Pinene, camphor and geraniol degradation (map00907)
* Steroid degradation (map00984)
* Biosynthesis of various alkaloids (map00996)
* Biosynthesis of various other secondary metabolites (map00997)
* Biosynthesis of various antibiotics (map00998)
* Biosynthesis of various plant secondary metabolites (map00999)
* Biosynthesis of type II polyketide backbone (map01056)
* Biosynthesis of plant secondary metabolites (map01060)
* Biosynthesis of phenylpropanoids (map01061)
* Biosynthesis of terpenoids and steroids (map01062)
* Biosynthesis of alkaloids derived from shikimate pathway (map01063)
* Biosynthesis of alkaloids derived from ornithine, lysine and nicotinic acid (map01064)
* Biosynthesis of alkaloids derived from histidine and purine (map01065)
* Biosynthesis of alkaloids derived from terpenoid and polyketide (map01066)
* Biosynthesis of plant hormones (map01070)
* Metabolic pathways (map01100)
* Biosynthesis of secondary metabolites (map01110)
* Microbial metabolism in diverse environments (map01120)
* Carbon metabolism (map01200)
* 2-Oxocarboxylic acid metabolism (map01210)
* Fatty acid metabolism (map01212)
* Degradation of aromatic compounds (map01220)
* Biosynthesis of cofactors (map01240)
* HIF-1 signaling pathway (map04066)
* AMPK signaling pathway (map04152)
* Ferroptosis (map04216)
* Thermogenesis (map04714)
* Cholinergic synapse (map04725)
* Glucagon signaling pathway (map04922)
* Insulin resistance (map04931)
* Alcoholic liver disease (map04936)
* Bile secretion (map04976)
* Central carbon metabolism in cancer (map05230)
* Diabetic cardiomyopathy (map05415)

Modules:
* Citrate cycle (TCA cycle, Krebs cycle) (M00009)
* Citrate cycle, first carbon oxidation, oxaloacetate => 2-oxoglutarate (M00010)
* Glyoxylate cycle (M00012)
* Malonate semialdehyde pathway, propanoyl-CoA => this compound (M00013)
* Lysine biosynthesis, AAA pathway, 2-oxoglutarate => 2-aminoadipate => lysine (M00030)
* Fatty acid biosynthesis, initiation (M00082)
* Fatty acid elongation in mitochondria (M00085)
* beta-Oxidation (M00087)
* Ketone body biosynthesis, acetyl-CoA => acetoacetate/3-hydroxybutyrate/acetone (M00088)
* C5 isoprenoid biosynthesis, mevalonate pathway (M00095)
* Reductive citrate cycle (Arnon-Buchanan cycle) (M00173)
* Pyruvate oxidation, pyruvate => this compound (M00307)
* Methanogenesis, acetate => methane (M00357)
* Ethylmalonyl pathway (M00373)
* Dicarboxylate-hydroxybutyrate cycle (M00374)
* Hydroxypropionate-hydroxybutylate cycle (M00375)
* 3-Hydroxypropionate bi-cycle (M00376)
* Reductive acetyl-CoA pathway (Wood-Ljungdahl pathway) (M00377)
* Acetyl-CoA pathway, CO2 => this compound (M00422)
* Leucine biosynthesis, 2-oxoisovalerate => 2-oxoisocaproate (M00432)
* Lysine biosynthesis, 2-oxoglutarate => 2-oxoadipate (M00433)
* Trans-cinnamate degradation, trans-cinnamate => this compound (M00545)
* Catechol meta-cleavage, catechol => acetyl-CoA / 4-methylcatechol => propanoyl-CoA (M00569)
* Phosphate acetyltransferase-acetate kinase pathway, acetyl-CoA => acetate (M00579)
* 2-Oxocarboxylic acid chain extension, 2-oxoglutarate => 2-oxoadipate => 2-oxopimelate => 2-oxosuberate (M00608)
* Incomplete reductive citrate cycle, acetyl-CoA => oxoglutarate (M00620)
* Methylaspartate cycle (M00740)
* C5 isoprenoid biosynthesis, mevalonate pathway, archaea (M00849)
* Phenylacetate degradation, phenylaxetate => acetyl-CoA/succinyl-CoA (M00878)
* Meromycolic acid biosynthesis, initiation and elongation FAS II (KasA) (M00885)
* Meromycolic acid biosynthesis, initiation and elongation FAS II (KasA and KasB) (M00886)
* Lysine degradation, bacteria, L-lysine => glutarate => succinate/acetyl-CoA (M00957)
* Dimethylsulfoniopropionate (DMSP) degradation, cleavage pathway, DMSP => this compound (M00991)
* Dimethylsulfoniopropionate (DMSP) degradation, cleavage pathway, DMSP => acrylate => this compound (M00992)

Networks:
* Valine, leucine and isoleucine degradation (nt06024)
* Citrate cycle and pyruvate metabolism (nt06031)
* Lipoic acid metabolism (nt06032)
* Cholesterol biosynthesis (nt06034)

Classification:
* Lipids > FA  Fatty acyls > FA07 Fatty esters > FA0705 Fatty acyl CoAs

This compound is Acetyl-CoA.
KEGG compound C00024
Also called: Acetyl coenzyme A

Cross-references:
* CAS: 72-89-9
* PubChem: 3326
* ChEBI: 15351
* LIPIDMAPS: LMFA07050281
* KNApSAcK: C00007259
* PDB-CCD: ACO[PDBj]
* J-GLOBAL: J192.549K
